Diagram of the biosynthetic pathway of cell wall assembly
Surface Proteins of Gram-Positive Bacteria and Mechanisms of Their Targeting to the Cell Wall Envelope. William Wiley Navarre, et al. Microbiol Mol Biol Rev. 1999 Mar;63(1):174-229. PMC98962, F3

Diagram of the biosynthetic pathway of cell wall assembly. As discussed in the text, the generation of cell wall precursors begins in the cytoplasm, resulting in the synthesis of UDP-MurNAc–l-Ala–d-iGlu–l-Lys–d-Ala–d-Ala (Park’s nucleotide). The peptidoglycan precursor subunit is transferred to a lipid carrier in the membrane to generate lipid I. After further modification, the lipid-anchored peptidoglycan precursor is translocated to the extracellular face of the cytoplasmic membrane. The peptidoglycan precursor is subsequently incorporated into the cell wall by transpeptidation and transglycosylation reactions with the concomitant displacement of the lipid carrier. The terminal d-alanine of the wall pentapeptide is subject to substitution by cross-linking to other wall subunits or can be removed by the action of a d-alanyl–d-alanine carboxypeptidase. PEP, phosphoenolpyruvate; MN-GN, MurNAc-GlcNAc.
